ATP6V1D (Homo sapiens): relations recorded in HumanCyc
The pairs below are inferred automatically from reactions and complexes. Any citations are for those, not for the pair itself.

ATP6V1D catalyses a step that follows the step catalysed by AK1 [PMID 40615, 9572882, 9916796, 10888887, 11912132, 17662945 and 3 more]; AK2 [PMID 9572882, 9916796, 10888887, 18157129, 18632794, 19113919]; AK3 [PMID 9572882, 9916796, 10888887, 18157129, 18632794, 19113919]; AK4 [PMID 9572882, 9916796, 10888887, 18157129, 18632794, 19113919]; AK5 [PMID 9572882, 9916796, 10215863, 10888887, 18157129, 18632794 and 1 more]; AK7 [PMID 9572882, 9916796, 10888887, 18157129, 18632794, 19113919]; AK8 [PMID 9572882, 9916796, 10888887, 18157129, 18632794, 19113919]; DNM1 [PMID 9572882, 9916796, 10888887, 18157129, 18632794, 19113919]; DNM1L [PMID 9572882, 9916796, 10888887, 18157129, 18632794, 19113919]; DNM2 [PMID 9572882, 9916796, 10888887, 18157129, 18632794, 19113919]; DNM3 [PMID 9572882, 9916796, 10888887, 18157129, 18632794, 19113919]; GUK1 [PMID 177353, 211390, 6248551, 8663313, 9572882, 9916796 and 5 more]; LHPP [PMID 9572882, 9916796, 10888887, 18157129, 18632794, 19113919]; LSG1 [PMID 9572882, 9916796, 10888887, 18157129, 18632794, 19113919]; MTG1 [PMID 9572882, 9916796, 10888887, 18157129, 18632794, 19113919]; NADK [PMID 9572882, 9916796, 10888887, 11594753, 18157129, 18632794 and 1 more]; NAXD [PMID 9572882, 9916796, 10888887, 18157129, 18632794, 19113919 and 1 more]; NME1 [PMID 9572882, 9916796, 9924799, 10224039, 10888887, 12628346 and 3 more]; NME2 [PMID 9572882, 9916796, 9924799, 10224039, 10888887, 12628346 and 3 more]; NME2P1 [PMID 9572882, 9916796, 10888887, 18157129, 18632794, 19113919]; NME3 [PMID 9572882, 9916796, 10224039, 10888887, 12628346, 18157129 and 2 more]; NME4 [PMID 9098850, 9572882, 9916796, 10224039, 10888887, 12628346 and 3 more]; NME5 [PMID 9572882, 9916796, 10224039, 10888887, 12628346, 18157129 and 2 more]; NME6 [PMID 9572882, 9916796, 10224039, 10888887, 12628346, 18157129 and 2 more]; NME7 [PMID 9572882, 9916796, 10224039, 10888887, 12628346, 18157129 and 2 more].
ATP6V1D catalyses a step that follows the step catalysed by NOCT [PMID 9572882, 9916796, 10888887, 18157129, 18632794, 19113919 and 1 more]; NTPCR [PMID 9572882, 9916796, 10888887, 17291528, 18157129, 18632794 and 1 more]; PPA1 [PMID 9572882, 9916796, 10888887, 18157129, 18632794, 19113919]; PPA2 [PMID 9572882, 9916796, 10888887, 18157129, 18632794, 19113919]; PRUNE1 [PMID 9572882, 9916796, 10888887, 18157129, 18632794, 19113919].
ATP6V1D catalyses a step that precedes the step catalysed by ADCY1 [PMID 9572882, 9916796, 10888887, 18157129, 18632794, 19113919]; ADCY10 [PMID 9572882, 9916796, 10888887, 18157129, 18632794, 19113919]; ADCY2 [PMID 9572882, 9916796, 10888887, 18157129, 18632794, 19113919]; ADCY3 [PMID 9572882, 9916796, 10888887, 18157129, 18632794, 19113919]; ADCY4 [PMID 9572882, 9916796, 10888887, 18157129, 18632794, 19113919]; ADCY5 [PMID 9572882, 9916796, 10888887, 18157129, 18632794, 19113919]; ADCY6 [PMID 9572882, 9916796, 10888887, 18157129, 18632794, 19113919]; ADCY7 [PMID 9572882, 9916796, 10888887, 18157129, 18632794, 19113919]; ADCY8 [PMID 9572882, 9916796, 10888887, 18157129, 18632794, 19113919]; ADCY9 [PMID 9572882, 9916796, 10888887, 18157129, 18632794, 19113919]; CGAS [PMID 9572882, 9916796, 10888887, 18157129, 18632794, 19113919 and 1 more]; ENTPD1 [PMID 8529670, 8955160, 9572882, 9916796, 10888887, 18157129 and 2 more]; ENTPD3 [PMID 9572882, 9916796, 10888887, 18157129, 18632794, 19113919]; ENTPD8 [PMID 9572882, 9916796, 10888887, 18157129, 18632794, 19113919]; NADK [PMID 9572882, 9916796, 10888887, 11594753, 18157129, 18632794 and 1 more]; NME1 [PMID 9572882, 9916796, 9924799, 10224039, 10888887, 12628346 and 3 more]; NME2 [PMID 9572882, 9916796, 9924799, 10224039, 10888887, 12628346 and 3 more]; NME2P1 [PMID 9572882, 9916796, 10888887, 18157129, 18632794, 19113919]; NME3 [PMID 9572882, 9916796, 10224039, 10888887, 12628346, 18157129 and 2 more]; NME4 [PMID 9098850, 9572882, 9916796, 10224039, 10888887, 12628346 and 3 more]; NME5 [PMID 9572882, 9916796, 10224039, 10888887, 12628346, 18157129 and 2 more]; NME6 [PMID 9572882, 9916796, 10224039, 10888887, 12628346, 18157129 and 2 more]; NME7 [PMID 9572882, 9916796, 10224039, 10888887, 12628346, 18157129 and 2 more]; OAS1 [PMID 3753689, 9572882, 9916796, 10888887, 18157129, 18632794 and 1 more]; OAS2 [PMID 3350819, 9572882, 9916796, 10888887, 18157129, 18632794 and 1 more].
ATP6V1D catalyses a step that precedes the step catalysed by OAS3 [PMID 3350819, 9572882, 9880533, 9916796, 10888887, 18157129 and 2 more].